Kinetic measurements of one enzymatic reaction
Homo sapiens: Serine endopeptidases (EC 3.4.21), KLK6 (Q92876). Source: Substrate specificity of human kallikrein 6: salt and glycosaminoglycan activation effects (PMID 16321973).
  - forward direction; recombinant; pH 7.5, 37 °C; concentration(unknown compound) 7.5e-09 to 1.5e-08 M, kcat/Km(2-Aminobenzoyl-KLRLSKQ-N-(2,4-dinitrophenyl)ethylenediamine) 3.25e+06 M^-1 s^-1, concentration(2-Aminobenzoyl-KLRLSKQ-N-(2,4-dinitrophenyl)ethylenediamine) 1e-07 to 1e-05 M, kcat 2.6 s^-1, Km(2-Aminobenzoyl-KLRLSKQ-N-(2,4-dinitrophenyl)ethylenediamine) 8e-07 M
  - forward direction; recombinant; pH 9, 37 °C; kcat/Km(2-Aminobenzoyl-KLRLSKQ-N-(2,4-dinitrophenyl)ethylenediamine) 3e+05 M^-1 s^-1, kcat 0.6 s^-1, concentration(2-Aminobenzoyl-KLRLSKQ-N-(2,4-dinitrophenyl)ethylenediamine) 1e-07 to 1e-05 M, Km(2-Aminobenzoyl-KLRLSKQ-N-(2,4-dinitrophenyl)ethylenediamine) 2e-06 M, concentration(unknown compound) 7.5e-09 to 1.5e-08 M
Trypanosoma cruzi: cruzipain (EC 3.4.22.51).
  - forward direction; rate law Michaelis-Menten; recombinant; pH 6.5, 30 °C; kcat/Km(2-Aminobenzoyl-KLRLSKQ-N-(2,4-dinitrophenyl)ethylenediamine) 2.395e+06 M^-1 s^-1, kcat 9.1 s^-1, Km(2-Aminobenzoyl-KLRLSKQ-N-(2,4-dinitrophenyl)ethylenediamine) 3.8e-06 M

Reaction: H2O + 2-Aminobenzoyl-KLRLSKQ-N-(2,4-dinitrophenyl)ethylenediamine <-> 2-Aminobenzoyl-KLR + LSKQ-N-(2,4-dinitrophenyl)ethylenediamine (SABIO-RK)